EC 3.2.1.55: non-reducing end alpha-L-arabinofuranosidase (BRENDA) (part 16 of 17)
Reaction: hydrolysis of terminal non-reducing alpha-L-arabinofuranoside residues in alpha-L-arabinosides

Protein in Acetivibrio clariflavus DSM 19732: studied in [Geng 2019]
Substrates and products in Acetivibrio clariflavus DSM 19732: 2,3-di-alpha-L-arabinofuranosyl xylotriose + H2O -> alpha-L-arabinose + ? [Geng 2019]; 2-alpha-L-arabinofuranosyl xylotriose + H2O -> alpha-L-arabinose + ? [Geng 2019]; 3-alpha-L-arabinofuranosyl xylobiose + H2O -> alpha-L-arabinose + ? [Geng 2019]; 4-nitrophenyl alpha-L-arabinopyranoside + H2O -> 4-nitrophenol + alpha-L-arabinopyranose [Geng 2019]; no activity with 4-nitrophenyl beta-D-xylopyranoside [Geng 2019]

Protein in Ruminococcus albus 8: 8 [Greve 1984, Tajana 1992, Schyns 1994, Fernandez-Espinar 1994, Kaneko 1994, Gilead 1995, Schwarz 1995, Luonteri 1995]
Natural substrates and products in Ruminococcus albus 8: beet arabinan + H2O -> L-arabinose + ? [Gilead 1995]; beet arabinan + H2O => L-arabinose + ? [Luonteri 1995]
Substrates and products in Ruminococcus albus 8: p-nitrophenyl-alpha-L-arabinofuranoside + H2O -> p-nitrophenol + L-arabinose [Greve 1984, Tajana 1992, Schyns 1994, Schwarz 1995, Luonteri 1995]; phenyl alpha-L-arabinofuranoside + H2O => L-arabinose + phenol [Greve 1984, Tajana 1992, Schyns 1994, Fernandez-Espinar 1994, Kaneko 1994, Gilead 1995, Schwarz 1995, Luonteri 1995]

Protein in Pectobacterium carotovorum IAM 1024: IAM 1024 [Kaji 1984]
Natural substrates and products in Pectobacterium carotovorum IAM 1024: beet arabinan + H2O => L-arabinose + ? [Kaji 1984]; beet arabinan + H2O -> arabinotriose + ? [Kaji 1984]
Substrates and products in Pectobacterium carotovorum IAM 1024: inactive on 1,5-arabinan, arabinoxylan, arabinogalactan and p-nitrophenyl alpha-L-arabinofuranoside [Kaji 1984]; phenyl-alpha-L-arabinofuranoside + H2O -> L-arabinose + phenol [Kaji 1984]

Protein in Aspergillus niger 5195: studied in [Whitaker 1984]
Substrates and products in Aspergillus niger 5195: 1,5-L-arabinan + H2O => L-arabinose + ? [Whitaker 1984]; L-arabinan + H2O => (1,5-alpha-L-arabinose)25 + ? [Whitaker 1984]; p-nitrophenyl-alpha-L-arabinofuranoside + H2O -> p-nitrophenol + L-arabinose [Whitaker 1984]; phenyl alpha-L-arabinofuranoside + H2O => L-arabinose + phenol [Whitaker 1984]

Protein in Aspergillus terreus CECT 2663: CECT 2663 [Le Clinche 1997, Yanai 2000]
Substrates and products in Aspergillus terreus CECT 2663: p-nitrophenyl-alpha-L-arabinofuranoside + H2O -> p-nitrophenol + L-arabinose [Le Clinche 1997, Yanai 2000]; phenyl alpha-L-arabinofuranoside + H2O => L-arabinose + phenol [Le Clinche 1997, Yanai 2000]; L-arabinan + H2O -> (1,5-alpha-L-arabinose)25 + ? [Yanai 2000]; L-arabinogalactan + H2O -> L-arabinose + ? [Yanai 2000]

Protein in Trichoderma reesei PC-3-7: PC-3-7 [Nogawa 1999]
Natural substrates and products in Trichoderma reesei PC-3-7: oat spelt xylan + H2O -> L-arabinose + ? [Nogawa 1999]
Substrates and products in Trichoderma reesei PC-3-7: L-arabinoxylan + H2O => L-arabinose + ? [Nogawa 1999]; p-nitrophenyl-alpha-L-arabinofuranoside + H2O -> p-nitrophenol + L-arabinose [Nogawa 1999]; phenyl alpha-L-arabinofuranoside + H2O => L-arabinose + phenol [Nogawa 1999]

Protein in Aspergillus niger B: studied in [De Ioannes 2000]
Natural substrates and products in Aspergillus niger B: beet arabinan + H2O => L-arabinose + ? [De Ioannes 2000]
Substrates and products in Aspergillus niger B: L-arabinoxylan + H2O => L-arabinose + ? [De Ioannes 2000]; p-nitrophenyl-alpha-L-arabinofuranoside + H2O -> p-nitrophenol + L-arabinose [De Ioannes 2000]; phenyl alpha-L-arabinofuranoside + H2O => L-arabinose + phenol [De Ioannes 2000]

Protein in Bifidobacterium breve K-110: isolated from human intestinal microflora [Shin 2003]
Substrates and products in Bifidobacterium breve K-110: 4-nitrophenyl alpha-L-arabinofuranoside + H2O -> 4-nitrophenol + alpha-L-arabinofuranose [Shin 2003]; 4-nitrophenyl-alpha-L-arabinopyranoside + H2O -> 4-nitrophenol + alpha-L-arabinopyranose (low activity) [Shin 2003]; ginsenoside Rc + H2O -> ? [Shin 2003]; substrate specificity, no activity with ginsenoside Rb2, Ra1, and Ra2, no activity with 4-nitrophenyl-beta-galactopyranoside or 4-nitrophenyl-beta-D-fucopyranoside, no activity with arabinogalactan, overview [Shin 2003]

Protein in Thermotoga maritima MSB8 / DSM 3109 / ATCC 43589: studied in [Numan 2006]; TM_0281 (Q9WYB7) [Dumbrepatil 2012]
Natural substrates and products in Thermotoga maritima MSB8 / DSM 3109 / ATCC 43589: L-arabinan + H2O -> ? [Dumbrepatil 2012]; L-arabinoxylan + H2O -> ? [Dumbrepatil 2012]; a highly thermostable exo-acting hemicellulase that exhibits a relatively higher activity towards arabinan and arabinoxylan, compared with other glycoside hydrolase 51 family enzymes [Dumbrepatil 2012]

Protein in Prunus persica: PpARF/XYL (A1IIC0), Q1HGK8 [Carolina Di Santo 2009]
Substrates and products in Prunus persica: p-nitrophenyl-alpha-L-arabinofuranoside + H2O -> p-nitrophenol + alpha-L-arabinofuranose [Carolina Di Santo 2009]; p-nitrophenyl-alpha-L-arabinofuranoside + H2O -> p-nitrophenol + L-arabinofuranose [Carolina Di Santo 2009]
Source tissue in Prunus persica: fruit [Carolina Di Santo 2009]
Names used in Prunus persica: alpha-L-arabinofuranosidase [Carolina Di Santo 2009]

Protein in Streptomyces sp. I10-1: B6ZGN5 (isolated from soil) [Kurakake 2014]
Substrates and products in Streptomyces sp. I10-1: 4-nitrophenyl alpha-L-arabinofuranoside + H2O -> 4-nitrophenol + L-arabinofuranose [Kurakake 2014]; corn hull arabinoxylan + H2O -> ? (efficiently produces L-arabinose from high arabinose-content corn hull arabinoxylan, that has a ratio of arabinose to xylose of 0.6) [Kurakake 2014]; substrate specificity, overview. No activity with 4-nitrophenyl-alpha-L-arabinopyranoside, 4-nitrophenyl-alpha-D-galactopyranoside, and 4-nitrophenyl-beta-D-xylopyranoside, and arabinogalactan from larch [Kurakake 2014]; sugar beet arabinan + H2O -> ? [Kurakake 2014]

Protein in Streptomyces coelicolor A3(2): abfB (O54161) [Maehara 2014]
Natural substrates and products in Streptomyces coelicolor A3(2): L-arabinoxylan + H2O -> ? (the enzyme efficiently removes the alpha-L-arabinosyl substituents from arabinoxylan) [Maehara 2014]
Substrates and products in Streptomyces coelicolor A3(2): 4-nitrophenyl alpha-L-arabinofuranoside + H2O -> 4-nitrophenol + L-arabinofuranose [Maehara 2014]; substrate specificity and substrate-binding mechanism, overview [Maehara 2014]; wheat L-arabinoxylan + H2O -> ? (the enzyme efficiently removes the alpha-L-arabinosyl substituents from arabinoxylan) [Maehara 2014]

Protein in Penicillium janczewskii: studied in [Fanchini Terrasan 2016]
pH range in Penicillium janczewskii: 2-4 [Fanchini Terrasan 2016]
Temperature optimum in Penicillium janczewskii: 65 °C [Fanchini Terrasan 2016]
Thermal stability in Penicillium janczewskii: 50 °C (half-life 3.8 h) [Fanchini Terrasan 2016]
Application in Penicillium janczewskii: degradation (co-immobilization of xylanase, beta-xylosidase and alpha-L-arabinofuranosidase from Penicillium janczewskii on a single support leads to a functional multi-enzymatic biocatalyst acting in the complete hydrolysis of different and complex substrates such as oat spelt and wheat arabinoxylans, with xylose yield higher than 40%. The xylanase and the alpha-L-arabinofuranosidase present high stability retaining 86.6 and 88.0% of activity after 10 reuse cycles) [Fanchini Terrasan 2016]

Protein in Aspergillus nidulans A773: axhA-2 (Q5AUX2) [Contesini 2017]
Substrates and products in Aspergillus nidulans A773: 4-nitrophenyl alpha-L-arabinofuranoside + H2O -> 4-nitrophenol + alpha-L-arabinofuranose [Contesini 2017]; no activity with debranched arabinan, sugar beet arabinan, linear arabinan, larch arabinogalactan [Contesini 2017]; rye arabinoxylan + H2O -> arabinose + ? [Contesini 2017]; wheat arabinoxylan + H2O -> arabinose + ? [Contesini 2017]

Protein in Ruminiclostridium josui JCM 17888: A0A1Q2U2H0 [Orita 2017]
Substrates and products in Ruminiclostridium josui JCM 17888: 23,33-di-alpha-L-arabinofuranosylxylotriose + H2O -> arabinose + ? [Orita 2017]; no activity with oat-spelt xylan, beechwood xylan, birchwood xylan, rice straw powder, 32-alpha-L-arabinofuranosyl xylobiose or 23-alpha-L-arabinofuranosyl xylotriose [Orita 2017]; rye arabinoxylan + H2O -> arabinose + ? (high activity) [Orita 2017]; wheat arabinoxylan + H2O -> arabinose + ? (high activity) [Orita 2017]

Protein in Levilactobacillus brevis DSM 1269: studied in [Linares-Pasten 2017]
Substrates and products in Levilactobacillus brevis DSM 1269: 1,5-alpha-L-arabinobiose + H2O -> ? (highest activity) [Linares-Pasten 2017]; 1,5-alpha-L-arabinotriose + H2O -> ? (highest activity) [Linares-Pasten 2017]; 4-nitrophenyl alpha-L-arabinopyranoside + H2O -> 4-nitrophenol + alpha-L-arabinopyranose [Linares-Pasten 2017]; no activity with 4-nitrophenyl alpha-D-galactopyranoside, 4-nitrophenyl beta-D-glucopyranoside, 4-nitrophenyl beta-D-mannopyranoside, 4-nitrophenyl beta-D-xylopyranoside, 1,3-L-arabino-beta-D-xylobiose, sugar beet arabinan, and rye arabinoxylan [Linares-Pasten 2017]

Protein in Bacteroides ovatus: studied in [Hespell 1992]; Q59218 [Matsuo 2000, Lee 2001]
Natural substrates and products in Bacteroides ovatus: oat spelt xylan + H2O -> L-arabinose + ? [Hespell 1992]
Substrates and products in Bacteroides ovatus: phenyl alpha-L-arabinofuranoside + H2O => L-arabinose + phenol [Hespell 1992, Matsuo 2000, Lee 2001]

Protein in Streptomyces diastatochromogenes: studied in [Tajana 1992, Matsuo 2000]; strain 065 [Kaneko 1994]
Natural substrates and products in Streptomyces diastatochromogenes: oat spelt xylan + H2O -> L-arabinose + ? [Tajana 1992]
Substrates and products in Streptomyces diastatochromogenes: phenyl alpha-L-arabinofuranoside + H2O => L-arabinose + phenol [Tajana 1992, Kaneko 1994, Matsuo 2000]

Protein in Streptomyces lividans 66: 66 [Gilead 1995]
Natural substrates and products in Streptomyces lividans 66: beet arabinan + H2O -> L-arabinose + ? [Gilead 1995]
Substrates and products in Streptomyces lividans 66: L-arabinan + H2O -> (1,5-alpha-L-arabinose)25 + ? [Gilead 1995]; phenyl alpha-L-arabinofuranoside + H2O => L-arabinose + phenol [Gilead 1995]

Protein in Aspergillus awamori CMI 142717: CMI 142717 [Luonteri 1995]
Natural substrates and products in Aspergillus awamori CMI 142717: oat spelt xylan + H2O -> L-arabinose + ? [Luonteri 1995]; wheat L-arabino-D-xylan + H2O -> L-arabinose + ? [Luonteri 1995]
Substrates and products in Aspergillus awamori CMI 142717: phenyl alpha-L-arabinofuranoside + H2O => L-arabinose + phenol [Luonteri 1995]

Protein in Aspergillus awamori IFO 4033: IFO4033 [Debeche 2000, De Ioannes 2000, Yanai 2000, Matsuo 2000]
Natural substrates and products in Aspergillus awamori IFO 4033: oat spelt xylan + H2O -> L-arabinose + ? [Debeche 2000, De Ioannes 2000]; wheat L-arabino-D-xylan + H2O -> L-arabinose + ? [Debeche 2000]
Substrates and products in Aspergillus awamori IFO 4033: phenyl alpha-L-arabinofuranoside + H2O => L-arabinose + phenol [Debeche 2000, De Ioannes 2000, Yanai 2000, Matsuo 2000]

Protein in Parageobacillus caldoxylosilyticus TK4: studied in [Canakci 2007]
Substrates and products in Parageobacillus caldoxylosilyticus TK4: no endoarabinanase activity [Canakci 2007]; p-nitrophenyl-alpha-L-arabinofuranoside + H2O -> p-nitrophenol + L-arabinofuranose [Canakci 2007]; p-nitrophenyl-beta-D-xylopyranoside + H2O -> p-nitrophenol + beta-D-xylopyranose (low activity) [Canakci 2007]

Protein in Bifidobacterium longum NIZO B667: studied in [Gueimonde 2007]
Natural substrates and products in Bifidobacterium longum NIZO B667: activity is subjected to two-seven-fold induction by L-arabinose, D-xylose, L-arabitol and xylitol and to repression by glucose. Maximum activity is obtained at 48 h incubation except for D-xylose that is at 24 h. High concentrations (200 mM) of L-arabitol also caused repression of the arabinofuranosidase [Gueimonde 2007]
Substrates and products in Bifidobacterium longum NIZO B667: arabinan + H2O -> L-arabinose + ? [Gueimonde 2007]; arabinoxylan + H2O -> L-arabinose + ? [Gueimonde 2007]

Protein in Bifidobacterium longum H-1: afuB (E7CY70) [Lee 2011a]
Substrates and products in Bifidobacterium longum H-1: 4-nitrophenyl alpha-L-arabinofuranoside + H2O -> 4-nitrophenol + alpha-L-arabinofuranose (100% activity) [Lee 2011a]; ginsenoside Rc + H2O -> ginsenoside Rd + L-arabinofuranose (10.5% activity compared to 4-nitrophenyl alpha-L-arabinofuranoside) [Lee 2011a]; the enzyme does not hydrolyse 4-nitrophenyl alpha-L-arabinopyranoside, 4-nitrophenyl beta-L-arabinopyranoside, 4-nitrophenyl beta-L-arabinofuranoside, 4-nitrophenyl alpha-D-galactopyranoside, 4-nitrophenyl beta-D-galactopyranoside, and ginsenoside Rb2 [Lee 2011a]

Protein in Penicillium sp. LYG 0704: studied in [Lee 2011b]
Substrates and products in Penicillium sp. LYG 0704: 4-nitrophenyl alpha-L-arabinofuranoside + H2O -> 4-nitrophenol + alpha-L-arabinofuranose [Lee 2011b]; oat spelt xylan + H2O -> ? [Lee 2011b]; wheat arabinoxylan + H2O -> ? [Lee 2011b]

Protein in Malus domestica: studied in [Storch 2015]
Expression in Malus domestica: up-regulated (expression in fruit is upregulated by ripening and ethylene) [Storch 2015]
Source tissue in Malus domestica: fruit [Storch 2015]
Application in Malus domestica: agriculture (transcripts of the genes encoding isoforms Af1 and AF3 are detected under cold storage of apples up to 180 days. Arabinofuranosidase activity increases with rising levels of ethylene and under cold storage. Levels of isoform AF3 transcripts are higher than those of isoform AF1) [Storch 2015]

Protein in Podospora anserina S mat+: studied in [Mauricio da Fonseca 2018]
Substrates and products in Podospora anserina S mat+: 2,3-di-alpha-L-arabinofuranosyl xylotriose + H2O -> alpha-L-arabinose + ? [Mauricio da Fonseca 2018]; 2-alpha-L-arabinofuranosyl xylotriose + H2O -> alpha-L-arabinose + ? [Mauricio da Fonseca 2018]; 3-alpha-L-arabinofuranosyl xylobiose + H2O -> alpha-L-arabinose + ? [Mauricio da Fonseca 2018]

Protein in Bifidobacterium adolescentis ATCC 15703: axhD3 (Q5JB56) [Wang 2018a]
Substrates and products in Bifidobacterium adolescentis ATCC 15703: di-2,3-arabinoxylan + H2O -> ? [Wang 2018a]; no activity with mono-2,3-arabinoxylan [Wang 2018a]; wheat arabinoxylan + H2O -> alpha-L-arabinofuranose + ? [Wang 2018a]

Protein in Cellulosimicrobium aquatile Lyp51: studied in [Zuo 2020]
Substrates and products in Cellulosimicrobium aquatile Lyp51: 4-nitrophenyl alpha-L-arabinofuranoside + H2O -> 4-nitrophenol + L-arabinose [Zuo 2020]; ginsenoside Rc + H2O -> ginsenoside Rd + L-arabinofuranose [Zuo 2020]; no substrates: 4-nitrophenyl alpha-L-arabinopyranoside, 4-nitrophenyl beta-D-xylopyranoside, 4-nitrophenyl beta-D-glucoside [Zuo 2020]

Natural substrates and products in Aspergillus niger N400 / DSM 2466 / ATCC 9029 / CBS 120.49: beet arabinan + H2O -> L-arabinose + ? (prepared from sugar beet chips) [Van der Veen 1991]
Substrates and products in Aspergillus niger N400 / DSM 2466 / ATCC 9029 / CBS 120.49: p-nitrophenyl-alpha-L-arabinofuranoside + H2O -> p-nitrophenol + L-arabinose [Van der Veen 1991]; phenyl alpha-L-arabinofuranoside + H2O => L-arabinose + phenol [Van der Veen 1991]

Protein in Clostridium felsineum: var.sikokianum [Uesaka 1978, Kaji 1984]; studied in [Kaji 1981, Komae 1982]
Substrates and products in Clostridium felsineum: phenyl alpha-L-arabinofuranoside + H2O => L-arabinose + phenol [Uesaka 1978]

Protein in Sclerotinia libertiana: studied in [Uesaka 1978, Komae 1982]
Substrates and products in Sclerotinia libertiana: phenyl alpha-L-arabinofuranoside + H2O => L-arabinose + phenol [Uesaka 1978]
Inhibitors (-) in Sclerotinia libertiana: p-hydroxymercuribenzoate [Uesaka 1978]

Protein in Streptomyces massasporeus: studied in [Kaji 1981]; IFO 3841 [Komae 1982, Kaneko 1994]
Substrates and products in Streptomyces massasporeus: phenyl alpha-L-arabinofuranoside + H2O => L-arabinose + phenol [Kaneko 1994]

Protein in Streptomyces olivochromogenes: studied in [Kaji 1981]; IFO3178 [Komae 1982]
Substrates and products in Streptomyces olivochromogenes: L-arabinan + H2O -> (1,5-alpha-L-arabinose)25 + ? [Kaji 1981, Komae 1982]

Protein in Streptomyces sp. 65: no. 065 [Greve 1984]
Substrates and products in Streptomyces sp. 65: p-nitrophenyl-alpha-L-arabinofuranoside + H2O -> p-nitrophenol + L-arabinose [Greve 1984]; phenyl alpha-L-arabinofuranoside + H2O => L-arabinose + phenol [Greve 1984]

Protein in Fibrobacter succinogenes: synonym Fibrobacter succinogenes [Hespell 1992]
Natural substrates and products in Fibrobacter succinogenes: oat spelt xylan + H2O -> L-arabinose + ? [Hespell 1992]
Substrates and products in Fibrobacter succinogenes: phenyl alpha-L-arabinofuranoside + H2O => L-arabinose + phenol [Hespell 1992]

Protein in Prevotella ruminicola / Pseudomonas sp.: studied in [Hespell 1992]
Natural substrates and products in Prevotella ruminicola / Pseudomonas sp.: oat spelt xylan + H2O -> L-arabinose + ? [Hespell 1992]
Substrates and products in Prevotella ruminicola / Pseudomonas sp.: phenyl alpha-L-arabinofuranoside + H2O => L-arabinose + phenol [Hespell 1992]

Protein in Pseudomonas fluorescens: studied in [Manin 1994, Scott 1997, Matsuo 2000, Beylot 2001b]
Substrates and products in Pseudomonas fluorescens: phenyl alpha-L-arabinofuranoside + H2O => L-arabinose + phenol [Manin 1994, Scott 1997, Matsuo 2000, Beylot 2001b]
Cloning in Pseudomonas fluorescens: xynC gene, encoding AF, heterologously expressed in Escherichia coli [Manin 1994]

Protein in Rasamsonia emersonii: studied in [Luonteri 1995]
Substrates and products in Rasamsonia emersonii: arabino-4-O-methylglucuronoxylan + H2O -> ? [Luonteri 1995]; phenyl alpha-L-arabinofuranoside + H2O => L-arabinose + phenol [Luonteri 1995]

Protein in Aspergillus terreus VTT-D-82209: VTT-D-82209 [Le Clinche 1997]
Substrates and products in Aspergillus terreus VTT-D-82209: p-nitrophenyl-alpha-L-arabinofuranoside + H2O -> p-nitrophenol + L-arabinose [Le Clinche 1997]; phenyl alpha-L-arabinofuranoside + H2O => L-arabinose + phenol [Le Clinche 1997]

Protein in Penicillium capsulatum: studied in [De Ioannes 2000]
Substrates and products in Penicillium capsulatum: phenyl alpha-L-arabinofuranoside + H2O => L-arabinose + phenol [De Ioannes 2000]
Purification in Penicillium capsulatum: 2 isoenzymes [De Ioannes 2000]

Protein in Saccharolobus solfataricus Oalpha: studied in [Kambourova 2007]
Substrates and products in Saccharolobus solfataricus Oalpha: hydrolysis of xylan at high temperature by co-action of the xylanase from Anoxybacillus flavithermus BC and the beta-xylosidase/alpha-arabinosidase from Sulfolobus solfataricus Oalpha [Kambourova 2007]; p-nitrophenyl-alpha-L-arabinofuranoside + H2O -> p-nitrophenol + L-arabinofuranose [Kambourova 2007]

Protein in Geobacillus sp.: studied in [Park 2007]
Cloning in Geobacillus sp.: expression in Escherichia coli [Park 2007]
Names used in Geobacillus sp.: AFase [Park 2007]

Protein in Thermotoga petrophila RKU-1: Tpet_0633 (A5IKD0) [dos Santos 2011]; studied in [Souza 2011]
Substrates and products in Thermotoga petrophila RKU-1: alpha-1,5-linked arabinoheptaose + H2O -> L-arabinose + ? [dos Santos 2011]

Protein in Paenarthrobacter aurescens MK5: studied in [Kurakake 2011]
Substrates and products in Paenarthrobacter aurescens MK5: 4-nitrophenyl alpha-L-arabinofuranoside + H2O -> 4-nitrophenol + alpha-L-arabinofuranose (low alpha-L-arabinofuranosidase activity) [Kurakake 2011]; corn hull arabinoxylan + H2O -> L-arabinose + ? (most efficient substrate for arabinoxylan hydrolase; product: 45.1% release of L-arabinose from 2% (w/v) arabinoxylan after 43 h at pH 7.0 and 40°C) [Kurakake 2011]

Protein in Paenibacillus woosongensis KCTC 3953 (DSM 16971): xylC (E7DXB6) [Kim 2010]
Substrates and products in Paenibacillus woosongensis KCTC 3953 (DSM 16971): 4-nitrophenyl alpha-L-arabinofuranoside + H2O -> 4-nitrophenol + alpha-L-arabinofuranose [Kim 2010]; XylC does use 4-nitrophenyl beta-xylopyranoside as substrate with about 2fold higher specific activity than 4-nitrophenyl alpha-L-arabinofuranoside. The relative enzyme activity is approximately 52% for 4-nitrophenyl beta-xylopyranoside and 76% for 4-nitrophenyl alpha-L-arabinofuranoside at pH 8.0. The enzyme shows very low activity against 4-nitrophenyl alpha-L-arabinopyranoside and 4-nitrophenyl beta-D-galactopyranoside [Kim 2010]

References:
[Van der Veen 1991] Van der Veen, P.; Flipphi, M.J.A.; Voragen, A.G.J.; Visser, J. Induction, purification and characterisation of arabinases produced by Aspergillus niger (1991), Arch. Microbiol., 157, 23-28.
[Uesaka 1978] Uesaka, E.; Sato, M.; Raiju, M.; Kaji, A. alpha-L-Arabinofuranosidase from Rhodotorula flava (1978), J. Bacteriol., 133, 1073-1077.
[Kaji 1981] Kaji, A.; Sato, M.; Tsutsui, Y. An alpha-L-arabinofuranosidase produced by wild-type Streptomyces sp. No. 17-1 (1981), Agric. Biol. Chem., 45, 925-931.
[Komae 1982] Komae, K.; Kaji, A.; Sato, M. An alpha-L-arabinofuranosidase from Streptomyces purpurascens IFO 3389 (1982), Agric. Biol. Chem., 46, 1899-1905.
[Greve 1984] Greve, L.C.; Labavitch, J.M.; Hungate, R.E. alpha-L-Arabinofuranosidase from Ruminococcus albus 8: purification and possible role in hydrolysis of alfalfa cell wall (1984), Appl. Environ. Microbiol., 47, 1135-1140.
[Kaji 1984] Kaji, A.; Shimokawa, K. New exo-type arabinase from Erwinia carotovora IAM 1024 (1984), Agric. Biol. Chem., 48, 67-72.
[Whitaker 1984] Whitaker, J.R. Pectic substances, pectic enzymes and haze formation in fruit juices (1984), Enzyme Microb. Technol., 6, 341-349.
[Hespell 1992] Hespell, R.B.; O'Bryan, P. Purification and characterization of an alpha-L-arabinofuranosidase from Butyrivibrio fibrisolvens GS113 (1992), Appl. Environ. Microbiol., 58, 1082-1088.
[Tajana 1992] Tajana, E.; Fiechter, A.; Zimmermann, W. Purification and characterization of two alpha-L-arabinofuranosidases from Streptomyces diastaticus (1992), Appl. Environ. Microbiol., 58, 1447-1450.
[Manin 1994] Manin, C.; Shareek, F.; Morosoli, R.; Klueppel, D. Purification and characterization of an alpha-L-arabinofuranosidase from Streptomyces lividans 66 and DNA sequence of the gene (abfA) (1994), Biochem. J., 302, 443-449.
[Schyns 1994] Schyns, P.J.Y.M.J.; de Frankrijker, J.; Zehnder, A.J.B.; Stams, A.J.M. Production, purification and characterization of an alpha-L-arabinofuranosidase from Bacteroides xylanolyticus X5-1 (1994), Appl. Microbiol. Biotechnol., 42, 548-554.
[Fernandez-Espinar 1994] Fernandez-Espinar, M.T.; Pena, J.L.; Pinaga, F.; Valles, S. alpha-L-arabinofuranosidase production by Aspergillus nidulans (1994), FEMS Microbiol. Lett., 115, 107-112.
[Kaneko 1994] Kaneko, S.; Sano, M.; Kusakabe, I. Purification and some properties of alpha-L-arabinofuranosidase from Bacillus subtilis 3-6 (1994), Appl. Environ. Microbiol., 60, 3425-3428.
[Gilead 1995] Gilead, S.; Shoham, Y. Purification and characterization of alpha-L-arabinofuranosidase from Bacillus stearothermophilus T-6 (1995), Appl. Environ. Microbiol., 61, 170-174.
[Schwarz 1995] Schwarz, W.H.; Bronnenmeier, K.; Krause, B.; Lottspeich, F.; Staudenbauer, W.L. Debranching of arabinoxylan: Properties of the thermoactive recombinant alpha-L-arabinofuranosidase from Clostridium stercoarium (ArfB) (1995), Appl. Microbiol. Biotechnol., 43, 856-860.
[Luonteri 1995] Luonteri, E.; Siika-aho, M.; Tenkanen, M.; Viikari, L. Purification and characterization of three alpha-arabinosidases from Aspergillus terreus (1995), J. Biotechnol., 38, 279-291.
[Scott 1997] Scott, M.; Connerton, I.F.; Harris, G.W.; Gravesen, T.N.; Madrid, S.M.; Mikkelsen, J.D. Crystallization and preliminary X-ray analysis of arabinofuranosidase C from Aspergillus niger strain 3M43 (1997), Acta Crystallogr. Sect. D, 53, 222-223.
[Le Clinche 1997] Le Clinche, F.; Pinaga, F.; Ramon, D.; Valles, S. alpha-L-arabinofuranosidases from Aspergillus terreus with potential application in enology: Induction, purification, and characterization (1997), J. Agric. Food Chem., 45, 2379-2383.
[Nogawa 1999] Nogawa, M.; Yatsui, K.; Tomioka, A.; Okada, H.; Morikawa, Y. An alpha-L-arabinofuranosidase from Trichoderma reesei containing a noncatalytic xylan-binding domain (1999), Appl. Environ. Microbiol., 65, 3964-3968.
[Debeche 2000] Debeche, T.; Cummings, N.; Connerton, I.; Debeire, P.; O'Donohue, M.J. Genetic and biochemical characterization of a highly thermostable alpha-L-arabinofuranosidase from Thermobacillus xylanilyticus (2000), Appl. Environ. Microbiol., 66, 1734-1736.
[De Ioannes 2000] De Ioannes, P.; Peirano, A.; Steiner, J.; Eyzaguirre, J. An alpha-L-arabinofuranosidase from Penicillium purpurogenum: Production, purification and properties (2000), J. Biotechnol., 76, 253-258.
[Yanai 2000] Yanai, T.; Sato, M. Purification and characterization of a novel alpha-L-arabinofuranosidase from Pichia capsulata X91 (2000), Biosci. Biotechnol. Biochem., 64, 1181-1188.
[Matsuo 2000] Matsuo, N.; Kaneko, S.; Kuno, A.; Kobayashi, H.; Kusakabe, I. Purification, characterization and gene cloning of two alpha-L-arabinofuranosidases from Streptomyces chartreusis GS901 (2000), Biochem. J., 346, 9-15.
[Lee 2001] Lee, R.C.; Burton, R.A.; Hrmova, M.; Fincher, G.B. Barley arabinoxylan arabinofuranohydrolases: Purification, characterization and determination of primary structures from cDNA clones (2001), Biochem. J., 356, 181-189.
[Beylot 2001b] Beylot, M.H.; McKie, V.A.; Voragen, A.G.J.; Doeswijk-Voragen, C.H.L.; Gilbert, H.J. The Pseudomonas cellulosa glycoside hydrolase family 51 arabinofuranosidase exhibits wide substrate specificity (2001), Biochem. J., 358, 607-614.
[Shin 2003] Shin, H.Y.; Park, S.Y.; Sung, J.H.; Kim, D.H. Purification and characterization of alpha-L-arabinopyranosidase and alpha-L-arabinofuranosidase from Bifidobacterium breve K-110, a human intestinal anaerobic bacterium metabolizing ginsenoside Rb2 and Rc (2003), Appl. Environ. Microbiol., 69, 7116-7123.
[Numan 2006] Numan, M.T.; Bhosle, N.B. alpha-L-Arabinofuranosidases: the potential applications in biotechnology (2006), J. Ind. Microbiol. Biotechnol., 33, 247-260.
[Canakci 2007] Canakci, S.; Belduz, A.O.; Saha, B.C.; Yasar, A.; Ayaz, F.A.; Yayli, N. Purification and characterization of a highly thermostable alpha-L-arabinofuranosidase from Geobacillus caldoxylolyticus TK4 (2007), Appl. Microbiol. Biotechnol., 75, 813-820.
[Gueimonde 2007] Gueimonde, M.; Noriega, L.; Margolles, A.; de los Reyes-Gavilan, C.G. Induction of alpha-L-arabinofuranosidase activity by monomeric carbohydrates in Bifidobacterium longum and ubiquity of encoding genes (2007), Arch. Microbiol., 187, 145-153.
[Kambourova 2007] Kambourova, M.; Mandeva, R.; Fiume, I.; Maurelli, L.; Rossi, M.; Morana, A. Hydrolysis of xylan at high temperature by co-action of the xylanase from Anoxybacillus flavithermus BC and the beta-xylosidase/alpha-arabinosidase from Sulfolobus solfataricus Oalpha (2007), J. Appl. Microbiol., 102, 1586-1593.
[Park 2007] Park, J.M.; Han, N.S.; Kim, T.J. Rapid detection and isolation of known and putative alpha-L-arabinofuranosidase genes using degenerate PCR primers (2007), J. Microbiol. Biotechnol., 17, 481-489.
[Carolina Di Santo 2009] Carolina Di Santo, M.; Pagano, E.A.; Sozzi, G.O. Differential expression of alpha-l-arabinofuranosidase and alpha-l-arabinofuranosidase/beta-d-xylosidase genes during peach growth and ripening (2009), Plant Physiol. Biochem., 47, 562-569.
[dos Santos 2011] dos Santos, C.R.; Squina, F.M.; Navarro, A.M.; Oldiges, D.P.; Leme, A.F.; Ruller, R.; Mort, A.J.; Prade, R.; Murakami, M.T. Functional and biophysical characterization of a hyperthermostable GH51 alpha-L-arabinofuranosidase from Thermotoga petrophila (2011), Biotechnol. Lett., 33, 131-137.
[Lee 2011a] Lee, J.H.; Hyun, Y.J.; Kim, D.H. Cloning and characterization of alpha-L-arabinofuranosidase and bifunctional alpha-L-arabinopyranosidase/beta-D-galactopyranosidase from Bifidobacterium longum H-1 (2011), J. Appl. Microbiol., 111, 1097-1107.
[Kurakake 2011] Kurakake, M.; Takao, J.; Asano, O.; Tanimoto, H.; Komaki, T. Production of L-arabinose from corn hull arabinoxylan by Arthrobacter aurescens MK5 alpha-L-arabinofuranosidase (2011), J. Food Sci., 76, C231-C235.
[Kim 2010] Kim, Y.A.; Yoon, K.H. Characterization of a Paenibacillus woosongensis beta-xylosidase/alpha-arabinofuranosidase produced by recombinant Escherichia coli (2010), J. Microbiol. Biotechnol., 20, 1711-1716.
[Lee 2011b] Lee, D.S.; Wi, S.G.; Lee, Y.G.; Cho, E.J.; Chung, B.Y.; Bae, H.J. Characterization of a new alpha-L-arabinofuranosidase from Penicillium sp. LYG 0704, and their application in lignocelluloses degradation (2011), Mol. Biotechnol., 49, 229-239.
[Souza 2011] Souza, T.A.; Santos, C.R.; Souza, A.R.; Oldiges, D.P.; Ruller, R.; Prade, R.A.; Squina, F.M.; Murakami, M.T. Structure of a novel thermostable GH51 alpha-L-arabinofuranosidase from Thermotoga petrophila RKU-1 (2011), Protein Sci., 20, 1632-1637.
[Kurakake 2014] Kurakake, M.; Kanbara, Y.; Murakami, Y. Characteristics of alpha-L-arabinofuranosidase from Streptomyces sp I10-1 for production of L-arabinose from corn hull arabinoxylan (2014), Appl. Biochem. Biotechnol., 172, 2650-2660.
[Maehara 2014] Maehara, T.; Fujimoto, Z.; Ichinose, H.; Michikawa, M.; Harazono, K.; Kaneko, S. Crystal structure and characterization of the glycoside hydrolase family 62 alpha-L-arabinofuranosidase from Streptomyces coelicolor (2014), J. Biol. Chem., 289, 7962-7972.
[Dumbrepatil 2012] Dumbrepatil, A.; Park, J.M.; Jung, T.Y.; Song, H.N.; Jang, M.U.; Han, N.S.; Kim, T.J.; Woo, E.J. Structural analysis of alpha-L-arabinofuranosidase from Thermotoga maritima reveals characteristics for thermostability and substrate specificity (2012), J. Microbiol. Biotechnol., 22, 1724-1730.
[Storch 2015] Storch, T.T.; Finatto, T.; Pegoraro, C.; Dal Cero, J.; Laurens, F.; Rombaldi, C.V.; Quecini, V.; Girardi, C.L. Ethylene-dependent regulation of an alpha-L-arabinofuranosidase is associated to firmness loss in Gala apples under long term cold storage (2015), Food Chem., 182, 111-119.
[Fanchini Terrasan 2016] Fanchini Terrasan, C.; Trobo-Maseda, L.; Moreno-Perez, S.; Carmona, E.; Pessela, B.; Guisan, J. Co-immobilization and stabilization of xylanase, beta-xylosidase and alpha-L--arabinofuranosidase from Penicillium janczewskii for arabinoxylan hydrolysis (2016), Process Biochem., 51, 614-623.
[Contesini 2017] Contesini, F.J.; Liberato, M.V.; Rubio, M.V.; Calzado, F.; Zubieta, M.P.; Riano-Pachon, D.M.; Squina, F.M.; Bracht, F.; Skaf, M.S.; Damasio, A.R. Structural and functional characterization of a highly secreted alpha-L-arabinofuranosidase (GH62) from Aspergillus nidulans grown on sugarcane bagasse (2017), Biochim. Biophys. Acta, 1865, 1758-1769 .
[Orita 2017] Orita, T.; Sakka, M.; Kimura, T.; Sakka, K. Characterization of Ruminiclostridium josui arabinoxylan arabinofuranohydrolase, RjAxh43B, and RjAxh43B-containing xylanolytic complex (2017), Enzyme Microb. Technol., 104, 37-43 .
[Linares-Pasten 2017] Linares-Pasten, J.A.; Falck, P.; Albasri, K.; Kjellstroem, S.; Adlercreutz, P.; Logan, D.T.; Karlsson, E.N. Three-dimensional structures and functional studies of two GH43 arabinofuranosidases from Weissella sp. strain 142 and Lactobacillus brevis (2017), FEBS J., 284, 2019-2036 .
[Mauricio da Fonseca 2018] Mauricio da Fonseca, M.J.; Jurak, E.; Kataja, K.; Master, E.R.; Berrin, J.G.; Stals, I.; Desmet, T.; Van Landschoot, A.; Briers, Y. Analysis of the substrate specificity of alpha-L-arabinofuranosidases by DNA sequencer-aided fluorophore-assisted carbohydrate electrophoresis (2018), Appl. Microbiol. Biotechnol., 102, 10091-10102 .
[Geng 2019] Geng, A.; Wu, J.; Xie, R.; Wang, H.; Wu, Y.; Li, X.; Chang, F.; Sun, J. Highly thermostable GH51 alpha-arabinofuranosidase from Hungateiclostridium clariflavum DSM 19732 (2019), Appl. Microbiol. Biotechnol., 103, 3783-3793 .
[Wang 2018a] Wang, W.; Andric, N.; Sarch, C.; Silva, B.T.; Tenkanen, M.; Master, E.R. Constructing arabinofuranosidases for dual arabinoxylan debranching activity (2018), Biotechnol. Bioeng., 115, 41-49 .
[Zuo 2020] Zuo, S.S.; Wang, Y.C.; Zhu, L.; Zhao, J.Y.; Li, M.G.; Han, X.L.; Wen, M.L. Cloning and characterization of a ginsenoside-hydrolyzing alpha-L-arabinofuranosidase, CaAraf51, from Cellulosimicrobium aquatile Lyp51 (2020), Curr. Microbiol., 77, 2783-2791.